Ortholog: polymerase delta-interacting protein 3
KEGG ortholog K22414
Symbol: POLDIP3

Functional classification:
- KEGG Orthology (KO) > Brite Hierarchies > Protein families: genetic information processing > Messenger RNA biogenesis
- Messenger RNA biogenesis > Eukaryotic type > mRNA surveillance and transport factors > Transport factors > Other transport factors

Genes in model organisms:
- Homo sapiens (human): POLDIP3
- Mus musculus (house mouse): Poldip3
- Drosophila melanogaster (fruit fly): CG18259, CG6961
- Rattus norvegicus (rat): Poldip3
- Danio rerio (zebrafish): poldip3

References:
- Liu L et al. Identification of a novel protein, PDIP38, that interacts with the p50 subunit of DNA polymerase delta and proliferating cell nuclear antigen. J Biol Chem 278:10041-7 (2003) doi:10.1074/jbc.M208694200
